Candidate Homo sapiens genes, from OCR of the figure and alias matching: CTNNB1, RHO, GRB2, ACLY

Caption: The mevalonate pathway supports signaling by cholesterol rich microdomains. Cilia act as a rheostat for WNT signaling. When cilia loss occurs, ß-catenin (ß-cat) interacts with SREBP2 to enforce expression of the mevalonate pathway to support tumorigenesis. Adhesion signaling from the surrounding extracellular matrix (ECM) finely controls YAP/TAZ localization to promote survival in epithelial cells while reduced adhesion signaling, as encountered by mesenchymal cells, strongly promotes SREBP processing and epithelial-to-mesenchymal transition (EMT). PI3K-AKT signaling, a major mediator of Warburg metabolism, can activate mTORC1-mediated SREBP processing as well as ACLY-mediated conversion of citrate to acetyl-CoA for mevalonate synthesis. The MAPK pathway may also contribute to SREBP maturation as well as promote several tumor hallmarks. Statins affect tumor hallmarks by blocking synthesis of necessary intermediates, while farnesyltransferase inhibitors (FTI) and geranylgeranyltransferase inhibitors (GGTI) block the use of specific intermediates (prenylation substrates) to meet the demand generated by tumor hallmarks, like macropinocytosis.
Paper: Targeting the Mevalonate Pathway in Cancer. Dennis Juarez, et al. Trends Cancer. ;7(6):525-540. PMC8137523, F2
Pathway figure: Oncogenic signaling pathways play a dual role in generating tumor hallmarks that increase demand for mevalonate pathway intermediates while concurrently upregulating mevalonate pathway meet the demand
